Lodapolimab (USAN)
KEGG drug D11532

## Properties
  Formula: C6360H9848N1692O2030S44
  Exact mass: 143814.7099
  Mol weight: 143903.30
  Type: Peptide Monoclonal antibody
  Sequence: (Heavy chain) QVQLVQSGAE VKKPGSSVKV SCKASGGTFS SYAISWVRQA PGQGLEWMGG IIPIFGTANY AQKFQGRVTI TADKSTSTAY MELSSLRSED TAVYYCARSP DYSPYYYYGM DVWGQGTTVT VSSASTKGPS VFPLAPSSKS TSGGTAALGC LVKDYFPEPV TVSWNSGALT SGVHTFPAVL QSSGLYSLSS VVTVPSSSLG TQTYICNVNH KPSNTKVDKR VEPKSCDKTH TCPPCPAPEA EGAPSVFLFP PKPKDTLMIS RTPEVTCVVV DVSHEDPEVK FNWYVDGVEV HNAKTKPREE QYNSTYRVVS VLTVLHQDWL NGKEYKCKVS NKALPSSIEK TISKAKGQPR EPQVYTLPPS REEMTKNQVS LTCLVKGFYP SDIAVEWESN GQPENNYKTT PPVLDSDGSF FLYSKLTVDK SRWQQGNVFS CSVMHEALHN HYTQKSLSLS PGK (Light chain) QSVLTQPPSA SGTPGQRVTI SCSGSSSNIG SNTVNWYQQL PGTAPKLLIY GNSNRPSGVP DRFSGSKSGT SASLAISGLQ SEDEADYYCQ SYDSSLSGSV FGGGIKLTVL GQPKAAPSVT LFPPSSEELQ ANKATLVCLI SDFYPGAVTV AWKADSSPVK AGVETTTPSK QSNNKYAASS YLSLTPEQWK SHRSYSCQVT HEGSTVEKTV APAECS (Disulfide bridge: H22-H96, H150-H206, H226-L215, H232-H'232, H235-H'235, H267-H327, H373-H431, H'22-H'96, H'150-H'206, H'226-L'215, H'267-H'327, H'373-H'431, L22-L89, L138-L197, L'22-L'89, L'138-L'197)

## Efficacy
  Antineoplastic, Immune checkpoint inhibitor, Anti-PD-L1 antibody

## Targets
  PDL1 (CD274)

## Pathways of the targets
  Cell adhesion molecules (hsa04514)
  PD-L1 expression and PD-1 checkpoint pathway in cancer (hsa05235)

## Class
  Antineoplastic
  DG02938  Immune checkpoint inhibitor

## Classification
  Drug groups > Antineoplastic > DG02938  Immune checkpoint inhibitor
  Target-based classification of drugs > Cell surface molecules and ligands > Other cell surface molecules > Immune checkpoints > PDL1 (CD274)

## Cross-references
  CAS: 2118349-31-6
  PubChem: 384585508
